Drug: Parachlorophenol (JAN/USP)
KEGG drug D00149
Also called: p-Chlorophenol

Properties
- Formula: C6H5ClO
- Exact mass: 128.0029
- Mol weight: 128.55

Efficacy
- Antibacterial

Comment
- Same as: C02124
- Product (mixture): D04847<JP>

Cross-references
- CAS: 106-48-9
- PubChem: 7847217
- ChEBI: 28078
- PDB-CCD: 4CH[PDBj]
- LigandBox: D00149
- NIKKAJI: J3.611K
